SynGO synapse annotation of Drd4
Organism: Rattus norvegicus
Type: Gene Ontology causal activity model
Rationale: Fig.3: "Electron photomicrographs showing D4 immunoreactivity in axons, axon terminals and dendritic profiles in the SNr." - "Immunopositive axon terminals were also observed, and some of them established asymmetrical contact with unlabeled dendritic profiles (Fig. 3B). " - Based on the known transmembrane topology of the protein, the "integral component of ... membrane" term was chosen.. Experimental description: "Adult male Wistar rats (220-260 g) were anaesthetized w..."
Gene products: Drd4

Annotated activities:
1. activity of Drd4 [electron microscopy, immunodetection assay: PMID 14519509]
   occurs in: presynaptic membrane (part of basal ganglion) [PMID 14519509]